Organism: Homo sapiens
Source: HPA subcellular, location

Members (55):
- ABITRAM, ANKRD65, C2CD4C, CAMK2A, CAMK2B, CAMK2D, CAMK2G, CATSPERZ, CCDC183, CFAP221, CFAP337, CHRNA3, CILK1, CNGA1, CREB3, DNAAF6, DNAH6, DNAJB13, GSTM1, GSTM2, GSTM3, GSTM4, GSTM5, IFT122, IFT70A, IFT70B, INPP5B, JAZF1, KIF17, KIF3B, KIF7, KIF9, MAPK1, MAPK3, MYOF, NR1H4, NUDCD3, OPRL1, PAWR, PDPK1, PIK3CD, PMM2, PPP2R3B, PSMA6, PSMD10, PTK2, RPAP3, RPGRIP1, SLC6A14, SMAD4
- TRIO, VCP, VHL, WDR54, ZNRF1

Category: Primary cilium tip